One subsystem of Ankrah2021 - Genome scale metabolic model of Drosophila gut microbe Lactobacillus brevis (BioModels MODEL2002040005), a genome-scale metabolic model of Levilactobacillus brevis: 1 reaction and 2 genes.

- Adenine + 5-Phospho-alpha-D-ribose 1-diphosphate → AMP + Diphosphate in the cytoplasm. Adenine phosphoribosyltransferase (EC 2.4.2.7), encoded by LbDm2_2326 or LbDm2_2516.

Genes: LbDm2_2326, LbDm2_2516

Subsystem: Purine metabolsm